Murein Biosynthesis in Escherichia coli ED1a
Subsystem of iECED1_1282, a genome-scale metabolic model of Escherichia coli ED1a. It holds 15 reactions and 10 genes.

reaction | equation | compartment | EC | gene rule | PMID
MPTG: Murein polymerizing transglycosylase | 2 Undecaprenyl-diphospho-N-acetylmuramoyl-(N-acetylglucosamine)-L-ala-D-glu-meso-2,6-diaminopimeloyl-D-ala-D-ala [cytosol] -> 2 H+ [cytosol] + Two linked disacharide pentapeptide murein units (uncrosslinked, middle of chain) [periplasm] + 2 Undecaprenyl diphosphate [cytosol] | several | - | (mrcA and mviN) or (mrcB and mviN) or (mviN and pbpC) | -
MCTP1App: Murein crosslinking transpeptidase 1A:(A2pm->D-ala) (periplasm) | Two linked disacharide pentapeptide murein units (uncrosslinked, middle of chain) -> D-Alanine + Two disacharide linked murein units, pentapeptide crosslinked tetrapeptide (A2pm->D-ala) (middle of chain) | periplasm | - | ftsI or mrdA or mrcB or mrcA | -
MLDCP1App: Murein L,D-carboxypeptidase (murein5px4p) (periplasm) | H2O + Two disacharide linked murein units, pentapeptide crosslinked tetrapeptide (A2pm->D-ala) (middle of chain) -> D-Alanyl-D-alanine + Two disacharide linked murein units, tripeptide crosslinked tetrapeptide (A2pm->D-ala) (middle of chain) | periplasm | 3.4.17.13 | - | -
MDDCP1pp: Murein D,D-carboxypeptidase (murein5px4p) (periplasm) | H2O + Two disacharide linked murein units, pentapeptide crosslinked tetrapeptide (A2pm->D-ala) (middle of chain) -> D-Alanine + Two disacharide linked murein units, tetrapeptide corsslinked tetrapeptide (A2pm->D-ala) (middle of chain) | periplasm | 3.4.16.4 | dacA or dacB or dacC or dacD | -
MCTP1Bpp: Murein crosslinking transpeptidase 1B:(A2pm->A2pm) (periplasm) | Two linked disacharide pentapeptide murein units (uncrosslinked, middle of chain) -> D-Alanyl-D-alanine + Two disacharide linked murein units, pentapeptide corsslinked tripeptide (A2pm->A2pm) (middle of chain) | periplasm | - | mrcB or mrcA | -
MLDCP3App: Murein L,D-carboxypeptidase (murein5px3p) (periplasm) | H2O + Two disacharide linked murein units, pentapeptide corsslinked tripeptide (A2pm->A2pm) (middle of chain) -> D-Alanyl-D-alanine + Two disacharide linked murein units, tripeptide crosslinked tripeptide (A2pm->A2pm) (middle of chain) | periplasm | 3.4.17.13 | - | -
MLDCP2App: Murein L,D-carboxypeptidase (murein5p5p) (periplasm) | H2O + Two linked disacharide pentapeptide murein units (uncrosslinked, middle of chain) -> D-Alanyl-D-alanine + Two linked disacharide pentapeptide and tripeptide murein units (uncrosslinked, middle of chain) | periplasm | 3.4.17.13 | - | -
MDDCP5pp: Murein D,D-carboxypeptidase (murein5p3p) (periplasm) | H2O + Two linked disacharide pentapeptide and tripeptide murein units (uncrosslinked, middle of chain) -> D-Alanine + Two linked disacharide tetrapeptide and tripeptide murein units (uncrosslinked, middle of chain) | periplasm | 3.4.16.4 | dacA or dacB or dacC or dacD | -
MLDCP2Bpp: Murein L,D-carboxypeptidase (murein4p3p) (periplasm) | H2O + Two linked disacharide tetrapeptide and tripeptide murein units (uncrosslinked, middle of chain) -> D-Alanine + Two linked disacharide tripeptide murein units (uncrosslinked, middle of chain) | periplasm | 3.4.17.13 | - | -
MDDCP3pp: Murein D,D-carboxypeptidase (murein5p5p) (periplasm) | H2O + Two linked disacharide pentapeptide murein units (uncrosslinked, middle of chain) -> D-Alanine + Two linked disacharide pentapeptide and tetrapeptide murein units (uncrosslinked, middle of chain) | periplasm | 3.4.16.4 | dacA or dacB or dacC or dacD | -
MDDCP4pp: Murein D,D-carboxypeptidase (murein5p4p) (periplasm) | H2O + Two linked disacharide pentapeptide and tetrapeptide murein units (uncrosslinked, middle of chain) -> D-Alanine + Two linked disacharide tetrapeptide murein units (uncrosslinked, middle of chain) | periplasm | 3.4.16.4 | dacA or dacB or dacC or dacD | -
MLDCP1Bpp: Murein L,D-carboxypeptidase (murein4p4p) (periplasm) | H2O + Two linked disacharide tetrapeptide murein units (uncrosslinked, middle of chain) -> D-Alanine + Two linked disacharide tetrapeptide and tripeptide murein units (uncrosslinked, middle of chain) | periplasm | 3.4.17.13 | - | -
MPTG2: Murein polymerizing transglycosylase 2 (three linked units) | Two linked disacharide pentapeptide murein units (uncrosslinked, middle of chain) [periplasm] + Undecaprenyl-diphospho-N-acetylmuramoyl-(N-acetylglucosamine)-L-ala-D-glu-meso-2,6-diaminopimeloyl-D-ala-D-ala [cytosol] -> H+ [cytosol] + Three linked disacharide pentapeptide murein units (uncrosslinked, middle of chain) [periplasm] + Undecaprenyl diphosphate [cytosol] | several | - | (mrcA and mviN) or (mrcB and mviN) or (mviN and pbpC) | -
MCTP2App: Murein crosslinking transpeptidase 1A:(A2pm->D-ala) (periplasm) | Three linked disacharide pentapeptide murein units (uncrosslinked, middle of chain) -> 2 D-Alanine + Three disacharide linked murein units (pentapeptide crosslinked tetrapeptide (A2pm->D-ala) tetrapeptide corsslinked tetrapeptide (A2pm->D-ala)) (middle of chain) | periplasm | - | ftsI or mrdA or mrcA or mrcB | -
MDDCP2pp: Murein D,D-carboxypeptidase (murein5px4px4p) (periplasm) | H2O + Three disacharide linked murein units (pentapeptide crosslinked tetrapeptide (A2pm->D-ala) tetrapeptide corsslinked tetrapeptide (A2pm->D-ala)) (middle of chain) -> D-Alanine + Three disacharide linked murein units (tetrapeptide crosslinked tetrapeptide (A2pm->D-ala) & tetrapeptide corsslinked tetrapeptide (A2pm->D-ala)) (middle of chain) | periplasm | 3.4.16.4 | dacA or dacB or dacC or dacD | -

Genes: ftsI, mrdA, mrcB, mrcA, dacA, dacB, dacC, dacD, mviN, pbpC